Decreased, Sodium conductance 1
Key event 585, AOP-Wiki

Level of organisation: Cellular
Cell type: eukaryotic cell
Component: process action potential (GO:0001508), action decreased
Upstream events: Inhibition, sodium channel; Inhibition, Ether-a-go-go (ERG) voltage-gated potassium channel
Downstream events: Reduced, swimming speed; Increased, Atrioventricular block and bradycardia

Part of:
- Sodium channel inhibition leading to reduced survival (AOP 91, as key event)
- sodium channel inhibition leading to increased predation (AOP 93, as key event)
- Sodium channel inhibition leading to congenital malformations (AOP 94, as key event)
- Ether-a-go-go (ERG) voltage-gated potassium channel inhibition leading to reduced survival (AOP 95, as key event)

How it works:
The quick rise and fall of an electrical membrane potential of a cell, known as an action potential, is either diminished or eliminated.

Taxonomic applicability:
Action potentials are found throughout multicellular organisms (plants, invertebrates, and vertebrates). Sponges are multicellular eukaryotes that do not transmit action potentials.